RHEA:44964: (2E)-dodecenoyl-CoA + NADPH + H(+) = dodecanoyl-CoA + NADP(+)

Left side:
- (2E)-dodecenoyl-CoA [trans-dodec-2-enoyl-CoA(4−)]: CHEBI:57330; formula C33H52N7O17P3S, charge -4; SMILES CCCCCCCCC/C=C/C(=O)SCCNC(=O)CCNC(=O)[C@H](O)C(C)(C)COP(=O)([O-])OP(=O)([O-])OC[C@H]1O[C@@H](n2cnc3c(N)ncnc32)[C@H](O)[C@@H]1OP(=O)([O-])[O-]
- NADPH [NADPH(4−)]: CHEBI:57783; formula C21H26N7O17P3, charge -4; SMILES NC(=O)C1=CN([C@@H]2O[C@H](COP(=O)([O-])OP(=O)([O-])OC[C@H]3O[C@@H](n4cnc5c(N)ncnc54)[C@H](OP(=O)([O-])[O-])[C@@H]3O)[C@@H](O)[C@H]2O)C=CC1
- H(+) [hydron]: CHEBI:15378; formula H, charge 1; SMILES [H+]
Right side:
- dodecanoyl-CoA [lauroyl-CoA(4−)]: CHEBI:57375; formula C33H54N7O17P3S, charge -4; SMILES CCCCCCCCCCCC(=O)SCCNC(=O)CCNC(=O)[C@H](O)C(C)(C)COP(=O)([O-])OP(=O)([O-])OC[C@H]1O[C@@H](n2cnc3c(N)ncnc32)[C@H](O)[C@@H]1OP(=O)([O-])[O-]
- NADP(+) [NADP(3−)]: CHEBI:58349; formula C21H25N7O17P3, charge -3; SMILES NC(=O)c1ccc[n+]([C@@H]2O[C@H](COP(=O)([O-])OP(=O)([O-])OC[C@H]3O[C@@H](n4cnc5c(N)ncnc54)[C@H](OP(=O)([O-])[O-])[C@@H]3O)[C@@H](O)[C@H]2O)c1
Reaction SMILES (left to right): CCCCCCCCC/C=C/C(=O)SCCNC(=O)CCNC(=O)[C@H](O)C(C)(C)COP(=O)([O-])OP(=O)([O-])OC[C@H]1O[C@@H](N2C=NC3=C2N=CN=C3N)[C@H](O)[C@@H]1OP(=O)([O-])[O-].NC(=O)C1=CN([C@@H]2O[C@H](COP(=O)([O-])OP(=O)([O-])OC[C@H]3O[C@@H](N4C=NC5=C4N=CN=C5N)[C@H](OP(=O)([O-])[O-])[C@@H]3O)[C@@H](O)[C@H]2O)C=CC1.[H+]>>CCCCCCCCCCCC(=O)SCCNC(=O)CCNC(=O)[C@H](O)C(C)(C)COP(=O)([O-])OP(=O)([O-])OC[C@H]1O[C@@H](N2C=NC3=C2N=CN=C3N)[C@H](O)[C@@H]1OP(=O)([O-])[O-].NC(=O)C1=CC=C[N+]([C@@H]2O[C@H](COP(=O)([O-])OP(=O)([O-])OC[C@H]3O[C@@H](N4C=NC5=C4N=CN=C5N)[C@H](OP(=O)([O-])[O-])[C@@H]3O)[C@@H](O)[C@H]2O)=C1
Status: approved, chemically balanced.
Specific form of: a medium-chain (2E)-enoyl-CoA + NADPH + H(+) = a medium-chain 2,3-saturated fatty acyl-CoA + NADP(+) (RHEA:87667)

Enzymes curated in Swiss-Prot (5 proteins, 5 organisms):
- Cavia porcellus (Guinea pig): PECR, Peroxisomal trans-2-enoyl-CoA reductase (Q9JIF5; physiological direction left-to-right; experimental; PMID:10811639)
- Homo sapiens (Human): PECR, Peroxisomal trans-2-enoyl-CoA reductase (Q9BY49; physiological direction left-to-right; by similarity)
- Mus musculus (Mouse): Pecr, Peroxisomal trans-2-enoyl-CoA reductase (Q99MZ7; physiological direction left-to-right; by similarity)
- Pongo abelii (Sumatran orangutan) (Pongo pygmaeus abelii): PECR, Peroxisomal trans-2-enoyl-CoA reductase (Q5RCH8; physiological direction left-to-right; by similarity)
- Rattus norvegicus (Rat): Pecr, Peroxisomal trans-2-enoyl-CoA reductase (Q9WVK3; physiological direction left-to-right; by similarity)

Literature: PMID:18479707, PMID:10811639
